Influenza A Virus (IAV) binds sialic acid glycan receptor leads to Influenza A virus (IAV) cell entry
Key event relationship 2978, AOP-Wiki
Upstream event: Influenza A Virus (IAV) binds sialic acid glycan receptor
Downstream event: Influenza A virus (IAV) cell entry

Part of:
- Binding of Influenza A Virus (IAV) to Sialic Acid Glycan Receptor leads to viral infection proliferation (AOP 506)

Description:
This KER deals with the evidence that binding of eh Influenza HA protein to sialic acid glycans leads to viral entry into the cell.

Evidence collection:
To develop this KER, the author has reviewed the literature available for Influenza A virus receptor preferences up to December 2023 to find evidence showing:
1. Receptor essentiality for viral infection (shown through host suceptibility/ tropism)
2. Mechanisms that support viral entry, including the use of proteases

Weight of evidence:
Multiple studies have characterized virus-receptor interactions and entry pathways:
Reference | Technique | Finding
Rogers, G., Paulson, J., Daniels, R. et al. Single amino acid substitutions in influenza haemagglutinin change receptor binding specificity. Nature 304, 76–78 (1983). https://doi.org/10.1038/304076a0 | Hemagglutination assay, HAI | Specific mutations at site 226 in HA impact sialic acid linkage binding preference
Rogers GN, Pritchett TJ, Lane JL, Paulson JC. Differential sensitivity of human, avian, and equine influenza A viruses to a glycoprotein inhibitor of infection: selection of receptor specific variants. Virology. 1983 Dec;131(2):394-408. doi: 10.1016/0042-6822(83)90507-x. PMID: 6197808. | Hemagglutination assay, HAI | Human, avian, and equine H3 Influenza A viruses have different abilities to bind sialic acid (human prefer 2,6, animals prefer 2,3).
Childs, R., Palma, A., Wharton, S. et al. Receptor-binding specificity of pandemic influenza A (H1N1) 2009 virus determined by carbohydrate microarray. Nat Biotechnol 27, 797–799 (2009). https://doi.org/10.1038/nbt0909-797 | Carbohydrate microarray | Pandemic viruses were able to bind both 2,6 and 2,3 linked sialyl glycans while seasonal viruses only bound 2,6
Matrosovich M, Tuzikov A, Bovin N, Gambaryan A, Klimov A, Castrucci MR, Donatelli I, Kawaoka Y. Early alterations of the receptor-binding properties of H1, H2, and H3 avian influenza virus hemagglutinins after their introduction into mammals. J Virol. 2000 Sep;74(18):8502-12. doi: 10.1128/jvi.74.18.8502-8512.2000. PMID: 10954551; PMCID: PMC116362. | Solid- phase receptor binding assay | Alteration of receptor binding efficiency may be a prerequisite for zoonosis
Crusat M, Liu J, Palma AS, Childs RA, Liu Y, Wharton SA, Lin YP, Coombs PJ, Martin SR, Matrosovich M, Chen Z, Stevens DJ, Hien VM, Thanh TT, Nhu le NT, Nguyet LA, Ha do Q, van Doorn HR, Hien TT, Conradt HS, Kiso M, Gamblin SJ, Chai W, Skehel JJ, Hay AJ, Farrar J, de Jong MD, Feizi T. Changes in the hemagglutinin of H5N1 viruses during human infection--influence on receptor binding. Virology. 2013 Dec;447(1-2):326-37. doi: 10.1016/j.virol.2013.08.010. Epub 2013 Sep 17. PMID: 24050651; PMCID: PMC3820038. | Hemagglutination assay, receptor binding assay using sialylglycopolymers, biolayer interferometry analysis, carbohydrate microarray analysis, crystallography | H5N1 infection of human leads to decreased ability to bind 2,3 linked sialic acid
Matlin, K.S., Reggio, H., Helenius, A. & Simons, K. Infectious entry pathway of influenza-virus in a canine kidney-cell line. J. Cell Biol. 91, 601–613 (1981) | Electron microscopy | Virus was seen bound to microvilli, in coated pits, coated vesicles, and large smooth-surfaced vacuoles, low pH was required for fusion, suggesting entry by endocytosis
Rust, M., Lakadamyali, M., Zhang, F. et al. Assembly of endocytic machinery around individual influenza viruses during viral entry. Nat Struct Mol Biol 11, 567–573 (2004). https://doi.org/10.1038/nsmb769 | Real- time fluorescent microscopy | Clathrin-mediated and clathrin- and caveolin-independent endocytic pathways used in parallel with similar efficiency
De Vries, E. et. al., Dissection of the Influenza A Virus Endocytic Routes Reveals Macropinocytosis as an Alternative Entry Pathway. Plos Pathogens (2011). https://doi.org/10.1371/journal.ppat.1001329 | Luciferase reporter assay | Macropinocytosis is an alternative entry pathway
Chen, C. and Zhuang, X. Epsin 1 is a cargo- specific adaptor for the clathrin-mediated endocytosis of the influenza virus | Colocalization of immunofluorescence | influenza entry via clathrin- mediated pathway
Sieczkarski, S. and Whittaker, G. Influenza Virus Can Enter and Infect Cells in the Absence of Clathrin-Mediated Endocytosis | Flow cytommetry | IAV cell entry via non-clathrin dependent route

Uncertainties and inconsistencies:
-The exact receptor used by IAV for entry remains unknown, and binding is modified by surround glycans as well
-Recent findings suggest phsophor-glycans could be a potential alternative receptor
-Two subtypes of IAV found exclusively in South and Central American bats (H17N10 and H18N11) use MHC class II for entry

Known modulating factors:
Modulating Factor (MF) | MF Specification | Effect(s) on the KER | Reference(s)
Viral Origin | Viruses originating from different hosts have different preferences (ex: alpha 2,6 vs alpha 2,3 linkage preference) | changes tropism, efficiency | Rogers GN, Pritchett TJ, Lane JL, Paulson JC. Differential sensitivity of human, avian, and equine influenza A viruses to a glycoprotein inhibitor of infection: selection of receptor specific variants. Virology. 1983 Dec;131(2):394-408. doi: 10.1016/0042-6822(83)90507-x. PMID: 6197808.

Quantitative understanding:
Viral infection efficiency follows a Poisson distribution (1). While the rate ans strength of attachment, and speed of entry, have been determined, the exact ratio of binding to entry remains unknown.

Time scale:
The timing from viral attachment to entry has been determined to be 10 minutes (2).

References:
1. Figliozzi RW, Chen F, Chi A, Hsia SC. Using the inverse Poisson distribution to calculate multiplicity of infection and viral replication by a high-throughput fluorescent imaging system. Virol Sin. 2016 Apr;31(2):180-3. doi: 10.1007/s12250-015-3662-8. PMID: 26826079; PMCID: PMC4851903.
2. Dou D, Hernandez-Neuta I, Wang H, Ostbye H, Qian X, Thiele S, et al. Analysis of IAV replication and co-infection dynamics by a versatile RNA viral genome labeling method. Cell Rep (2017) 20:251–63. doi:10.1016/j.celrep.2017.06.021